Predicted human protein complexes, hu.MAP 2.0, confidence level 4 of 5 (1 is the highest)

Complex 00459: CCNDBP1, MYH15
Complex 00462: AMPD2, EPS8
Complex 00467: DCUN1D4, GADD45A, FBXO33, ARL4C, XRCC2
Complex 00470: RPS6KA6, OSGIN1
Complex 00472: B4GALNT4, PILRB, PILRA, NID2, LYG2
Complex 00473: LILRA1, LILRA3, LILRB1, LILRB4, LILRB2
Complex 00477: CTNNA3, CDH12, CDH2, CDH4, CDH3
Complex 00478: TNRC6A, TNRC6B, AGO3, AGO1
Complex 00479: RBM47, RBM4B, TUBA8, RPL13, HERC5
Complex 00482: NXF2;NXF2B, STOX2, DVL2, DVL1, NXF2
Complex 00485: EIF2AK3, TMEM258, STT3A, RPN2, MLEC
Complex 00487: ANKRD50, DDX41
Complex 00488: ZBTB34, FOXN3, AK3
Complex 00489: MATK, CSK, FRK
Complex 00492: ARHGAP36, PREPL
Complex 00493: INSIG1, AGPAT5, CDH13
Complex 00497: UGT2B15, UGT2A3
Complex 00498: RNF113A, AASDH
Complex 00508: GNAI1, RGS14, GNAT3, GNG11, RGS12
Complex 00511: ARHGAP17, SH3BP1
Complex 00512: KRT10, KRT5, KRT1, DSP
Complex 00515: ATP6V0A2, ATP6V0D2, ATP6V0A1, ATP6V0D1, ATP6AP1, TMEM199, ATP6AP2, CCDC115, CLCN6, TMCC3, VMA21
Complex 00518: LRIG1, LRIG3, LRIG2
Complex 00521: DPY19L3, CACNG4
Complex 00530: FCHSD2, ATG4D, CNTLN, ZBTB5, GOPC
Complex 00532: SLC25A41, FCHO2, FCHO1, DAB2
Complex 00533: SELENOK, HMOX2, CISD2, UGT8
Complex 00539: SERPING1, NAPSA, CTSD
Complex 00540: NOSIP, TXLNG
Complex 00542: PDLIM7, ENAH, VASP, EVL
Complex 00543: RPS27A, UBA52, THAP7
Complex 00544: LGALS7;LGALS7B, LGALS7
Complex 00546: MIX23, ADSS2, SMYD1
Complex 00554: RALYL, SKA3, SKA1, SKA2
Complex 00557: TNIP1, CRHBP, NAA20, CCNB2, COA7
Complex 00562: C3AR1, RDH14
Complex 00563: CEP44, CEP85
Complex 00567: KIRREL2, ARL14EP, ATF7IP, SETDB1, MCUB, CUL2, VHL
Complex 00572: CARHSP1, FSCN1, PRDX5, COX17, SPR
Complex 00576: VAMP7, VTI1A, VAMP8, VTI1B, GOSR1, STX10, VAMP4, GOSR2, STX12, NAPA, NAPG, STX6, STX7, NAPB, STX8